long-chain fatty acid activation

Organisms with evidence: Arabidopsis thaliana
Source: PlantCyc 17.0

Steps:
1. a long-chain fatty acid + coenzyme A + ATP => a long-chain fatty acyl-CoA + pyrophosphate + AMP (EC 6.2.1.3; RXN-7904)
   enzyme: acyl-CoA synthetase [Arabidopsis thaliana], encoded by AT3G05970, AT1G77590
   enzyme: long-chain-fatty-acid-CoA ligase [Arabidopsis thaliana], encoded by AT4G11030, AT5G27600, AT1G77590, AT2G04350, AT2G47240, AT1G64400, AT4G23850
   enzyme: acyl-CoA synthetase [Arabidopsis thaliana], encoded by AT1G49430; evidence: PMID 12177484, 14973169. Note: The Arabidopsis genome contains nine functional genes encoding long-chain acyl-CoA synthetase - LACS1, LACS2, LACS3, LACS4, LACS5, LACS6, LACS7, LACS8 and LACS9. Genetic and biochemical evidence have sorted the physiological roles of some of them. LACS2 is required for cutin biosynthesis. LACS2 was shown to activate the cutin monomer 16-hydroxypalmitate. The resulted 16-hydroxypalmitoyl-CoA is a substrate for the second hydroxylation to yield another cutin monomer, 10,16-dihydroxypalmitate. The LACS2 mutant shows defects in the cutin layer. Mutant plants have reduced leaf size, reduced seed production, and lower rates of seed germination and seedling growth.
   enzyme: long-chain-fatty-acid-CoA ligase [Arabidopsis thaliana], encoded by AT1G49430; evidence: PMID 12177484, 14973169. Note: The Arabidopsis genome contains nine functional genes encoding long-chain acyl-CoA synthetase - LACS1, LACS2, LACS3, LACS4, LACS5, LACS6, LACS7, LACS8 and LACS9. Genetic and biochemical evidence have sorted the physiological roles of some of them. LACS2 is required for cutin biosynthesis. LACS2 was shown to activate the cutin monomer 16-hydroxypalmitate. The resulted 16-hydroxypalmitoyl-CoA is a substrate for the second hydroxylation to yield another cutin monomer, 10,16-dihydroxypalmitate. The LACS2 mutant shows defects in the cutin layer. Mutant plants have reduced leaf size, reduced seed production, and lower rates of seed germination and seedling growth.
   enzyme: acyl-CoA synthase [Arabidopsis thaliana], encoded by ACOS5 (AT1G62940); located in cytoplasm; evidence: PMID 19218397. Note: ACOS5 (AT1G62940) is an acyl-CoA synthase and is preferentially expressed in the flowers. It is proposed to be involved in sporopollenin monomer biosynthesis. ACOS5 mutant produced no pollen in mature anthers. Pollen wall formation was severely compromised with an apparently lack of sporopollenin. In vitro enzyme assay of the recombinant protein indicated broad substrate specificity for medium- to long-chain fatty acids, with a preference for substituted fatty acids carrying a hydroxyl group at position C8 to C16.
   enzyme: long-chain-fatty-acid—CoA ligase [Botryococcus braunii], encoded by FX056196; evidence: PMID 1898004, 22257857. Note: The enzymatic activity has been observed in a microsomal fraction of Botryococcus braunii BOT88-2. While the enzyme has not been purified, its expression has been assessed using real-time PCR quantification. Expression levels in the alkane-producing strain Botryococcus braunii BOT88-2 were about 4 times higher thsan in the botryococcene-producing strain Botryococcus braunii BOT22. A partial mRNA sequence for the gene encoding the enzyme was obtained by PCR amplification using primers designed based on available ESTs.

Genes (11): AT3G05970, AT4G11030, AT1G49430, AT5G27600, AT1G77590, ACOS5, AT2G04350, AT2G47240, AT1G64400, AT4G23850, FX056196

Identifier: PWY-5143
Pathway class: Metabolite Activation; Fatty Acid and Lipid Biosynthesis
Linked pathways: a long-chain acyl-CoA -> very long chain fatty acid biosynthesis I -> cuticular wax biosynthesis -> sphingolipid biosynthesis (plants) -> diacylglycerol and triacylglycerol biosynthesis; afattyacid -> triacylglycerol degradation -> acyl-[acyl-carrier protein] thioesterase pathway
References: PMID 12177484, 12177483, 12366803, 14973169

Summary:
Acyl-CoA synthetases (ACS) are important in intracellular movements of fatty acids. Intracellular membranes are generally barriers of acyl-CoAs, thus fatty acid transport involves the generation of free fatty acids and subsequent activation to acyl-CoAs after crossing the membrane. Acyl-CoAs are substrates for the biosynthesis of seed storage lipids, membrane lipids, wax, cutin and suberin. In plant cells, ACS activity has been detected in plastids, oil bodies, peroxisomes, mitochondria, and the ER. The Arabidopsis genome has nine functional genes encoding acyl-CoA synthetase[PMID 12177484]. Genetic and biochemical evidence have sorted physiological roles for some of them. The plastidial LACS9 contributes to the activation of de novo synthesized fatty acids during their exporting from the chloroplast[PMID 12177483]. LACS6 and LACS7 are peroxisome-localized and are involved in fatty acids beta-oxidation (fatty acid β-oxidation II (peroxisome)) in the peroxisome[PMID 12366803]. LACS2 is required for cutin biosynthesis (cutin biosynthesis). LACS2 was shown to activate the cutin monomer 16-hydroxypalmitate[PMID 14973169]. The resulted 16-hydroxypalmitoyl-CoA is a substrate for the second hydroxylation to yield another cutin monomer 10,16-dihydroxypalmitate.
